# 4-oxalocrotonate tautomerase
KEGG ortholog K01821
Symbol: praC, xylH
EC: 5.3.2.6

Reactions catalysed:
* 2-Hydroxymuconate <=> gamma-Oxalocrotonate (R03966)
* 2-Hydroxy-5-methyl-cis,cis-muconate <=> 2-Oxo-5-methyl-cis-muconate (R05389)

Pathways:
* Benzoate degradation (map00362)
* Dioxin degradation (map00621)
* Xylene degradation (map00622)
* Metabolic pathways (map01100)
* Microbial metabolism in diverse environments (map01120)
* Degradation of aromatic compounds (map01220)

Modules:
* Catechol meta-cleavage, catechol => acetyl-CoA / 4-methylcatechol => propanoyl-CoA (M00569)

Functional classification:
* Enzymes > 5. Isomerases > 5.3  Intramolecular oxidoreductases > 5.3.2  Interconverting keto- and enol-groups > 5.3.2.6  2-hydroxymuconate tautomerase

Genes in model organisms:
* Escherichia coli K-12 MG1655: pptA
* Bacillus subtilis subsp. subtilis 168: ywhB

Cross-references:
* COG: COG1942

References:
* Wang SC et al. Kinetic and stereochemical analysis of YwhB, a 4-oxalocrotonate tautomerase homologue in Bacillus subtilis: mechanistic implications for the YwhB- and 4-oxalocrotonate tautomerase-catalyzed reactions. Biochemistry 46:11919-29 (2007) doi:10.1021/bi701231a
